Increase, Cell cycle disruption
Key event 1505, AOP-Wiki

Level of organisation: Cellular
Cell type: cell
Organ: organ
Component: process regulation of cell cycle (GO:0051726), object cell cycle-related cyclin (PR:000029191), action disrupted
Upstream events: Histone acetylation, increase; Histone deacetylase inhibition; Increase, DNA strand breaks; Increase, DNA damage; Decrease, Proliferating Cell Nuclear Antigen; Increase, Protein oxidation; Antagonism, Thyroid Receptor
Downstream events: Apoptosis; Decrease, Cell proliferation; Altered, Meiotic chromosome dynamics; Demyelination, increased
Taxa (evidence): Homo sapiens (high), Mus musculus (high)
Life stages: Not Otherwise Specified (moderate)
Sex: Unspecific (high)

Part of:
- Histone deacetylase inhibition leading to testicular atrophy (AOP 212, as key event)
- Increase in reactive oxygen species leading to growth inhibition via oxidative DNA damage and cell cycle disruption (AOP 324, as key event)
- AOP for thyroid disorder caused by triphenyl phosphate via TRβ activation (AOP 393, as key event)
- Deposition of ionizing energy leads to population decline via impaired meiosis (AOP 396, as key event)
- DBDPE-induced DNA damage increase in liver leading to Non-alcoholic fatty liver disease via liver steatosis and inhibition of regeneration (AOP 591, as key event)
- Excessive reactive oxygen species leading to growth inhibition via oxidative DNA damage (AOP 602, as key event)
- Excessive reactive oxygen species leading to growth inhibition via protein oxidation and cell cycle disruption (AOP 603, as key event)
- Decreased thyroid hormone levels in the brain regulated via transport, metabolism and TR activation leading to decreased cognition and motor function (AOP 610, as key event)

How it works:
The disruption of the cell cycle leads to a decrease in cell number. The cell cycle consists of G1, S, G2, M, and G0 phases. The cell cycle regulation is disrupted by the cell cycle arrest in certain cell cycle phases. The histone gene expression is regulated in cell cycle phases [Heintz et al., 1983].

How it is measured or detected:
The percentage of cells at G1, G0, S, and G2/M phases can be detected by flow cytometry [Li et al., 2013]. Cell cycle distribution was analyzed by fluorescence-activated cell sorter (FACS) analysis with a Partec PAS-II sorter [Zupkovitz et al., 2010]. The four cell-cycle phases in living cells can be measured with four-color fluorescent proteins using live-cell imaging [Bajar et al., 2016]. The incorporation of [3H]deoxycytidine or [3H]thymidine into cell DNA during the S phase can be monitored as DNA synthesis [Heintz et al., 1982].
Update - non-endorsed (by You Song, 02/09/2026)
ToxCast/Tox21 assays (invitrodb v4.3): LTEA_HepaRG_CCND1; LTEA_HepaRG_CDKN1A; NVS_ENZ_hCDK2; ERF_FR_ENZ_hCDK2; APR_HepG2_CellCycleArrest_*; APR_HepG2_MitoticArrest_*

Taxonomic applicability:
The histone gene expression alters in each phase of the cell cycle in human HeLa cells (Homo sapiens) [Heintz et al., 1982].

References:
Bajar, B.T. et al. (2016), "Fluorescent indicators for simultaneous reporting of all four cell cycle phases", Nat Methods 13:993-996
Heintz, N. et al. (1983), "Regulation of human histone gene expression: Kinetics of accumulation and changes in the rate of synthesis and in the half-lives of individual histone mRNAs during the HeLa cell cycle", Molecular and Cellular Biology 3:539-550
Li, Q. et al. (2013), "Glyphosate and AMPA inhibit cancer cell growth through inhibiting intracellular glycine synthesis", Drug Des Devel Ther 7:635-643